Organism: Oleidesulfovibrio alaskensis (strain ATCC BAA-1058 / DSM 17464 / G20) (Desulfovibrio alaskensis)

Sub-pathway: (S)-dihydroorotate from bicarbonate
Step 2 of 3: Aspartate carbamoyltransferase catalytic subunit, gene pyrB (Dde_2964), UniProt Q30X38, EC 2.1.3.2
  carbamoyl phosphate + L-aspartate = N-carbamoyl-L-aspartate + phosphate + H(+) [RHEA:20013]
  Function: Catalyzes the condensation of carbamoyl phosphate and aspartate to form carbamoyl aspartate and inorganic phosphate, the committed step in the de novo pyrimidine nucleotide biosynthesis pathway.
  Evidence for the pathway: by sequence model

Sub-pathway: UMP from orotate
Step 2 of 2: Orotidine 5'-phosphate decarboxylase, gene pyrF (Dde_2718), UniProt Q30XT2, EC 4.1.1.23
  orotidine 5'-phosphate + H(+) = UMP + CO2 [RHEA:11596]
  Evidence for the pathway: by sequence model

Pathway: UMP biosynthesis via de novo pathway (pyrimidine metabolism) in Oleidesulfovibrio alaskensis (strain ATCC BAA-1058 / DSM 17464 / G20) (Desulfovibrio alaskensis).
